1H-benzimidazol-5-ol (cpd32645) in ModelSEED biochemistry

formula C7H6N2O, charge 0, mass 134.137; SMILES Oc1ccc2[nH]cnc2c1; InChIKey KRKSOBREFNTJJY-UHFFFAOYSA-N

Synonyms: 5-hydroxy-1H-benzimidazole; benzimidazol-5-ol

MetaCyc CPD-18497; ChEBI 137404

Formed in:
- S-Adenosyl-L-methionine + AIR + Donor-H2 <=> Phosphate + NH3 + Formate + L-Methionine + 2 H+ + 5'-Deoxyadenosine + Acceptor + 1H-benzimidazol-5-ol (rxn41668, EC 4.1.99.23)
- S-Adenosyl-L-methionine + AIR + Donor-H2 <=> Phosphate + NH3 + Formate + L-Methionine + 5'-Deoxyadenosine + Sulfur-Acceptors + 1H-benzimidazol-5-ol (rxn53514)
Consumed in:
- Nicotinate ribonucleotide + 1H-benzimidazol-5-ol <=> H+ + Niacin + 5-hydroxybenzimidazole ribotide phosphate (rxn43942)
- S-Adenosyl-L-methionine + 1H-benzimidazol-5-ol <=> S-Adenosyl-homocysteine + H+ + 5-methoxy-benzimidazole (rxn48547, EC 2.1.1.M9)